NAD(+) biosynthesis in Mesoplasma florum (strain ATCC 33453 / NBRC 100688 / NCTC 11704 / L1) (Acholeplasma florum)

Class: Cofactor biosynthesis

Sub-pathway: NAD(+) from deamido-NAD(+) (ammonia route)
Step 1 of 1: NH(3)-dependent NAD(+) synthetase, gene nadE (Mfl521), UniProt Q6F0U4, EC 6.3.1.5
  deamido-NAD(+) + NH4(+) + ATP = AMP + diphosphate + NAD(+) + H(+) [RHEA:21188]
  Evidence for the pathway: by sequence model
